MNXR201434: reaction in the MetaNetX namespace

Reaction: octanoyl-CoA + 3-oxosphinganine = N-octanoyl-3-oxosphinganine + H(+) + CoA
Mass and charge balanced.
Compounds:
- octanoyl-CoA (MNXM1093479; chebi:57386), C29H46N7O17P3S, charge -4, SMILES CCCCCCCC(=O)SCCNC(=O)CCNC(=O)[C@H](O)C(C)(C)COP(=O)([O-])OP(=O)([O-])OC[C@H]1O[C@@H](N2C=NC3=C2N=CN=C3N)[C@H](O)[C@@H]1OP(=O)([O-])[O-]
- 3-oxosphinganine (MNXM559; chebi:58299), C18H38NO2, charge 1, SMILES CCCCCCCCCCCCCCCC(=O)[C@@H]([NH3+])CO
- N-octanoyl-3-oxosphinganine (MNXM1376738; chebi:189539), C26H51NO3, charge 0, SMILES CCCCCCCCCCCCCCCC(=O)[C@H](CO)NC(=O)CCCCCCC
- H(+) (MNXM1; mnx:PROTON), H, charge 1, SMILES [H+]
- CoA (MNXM727276; chebi:57287), C21H32N7O16P3S, charge -4, SMILES CC(C)(COP(=O)([O-])OP(=O)([O-])OC[C@H]1O[C@@H](N2C=NC3=C2N=CN=C3N)[C@H](O)[C@@H]1OP(=O)([O-])[O-])[C@@H](O)C(=O)NCCC(=O)NCCS

The same reaction in each source database:
- Rhea 70367: 3-oxosphinganine + octanoyl-CoA = N-octanoyl-3-oxosphinganine + CoA + H(+)
